ArsR regulon
Bacillus subtilis 168, DBTBS 4.1

Regulator gene: transcriptional regulator (ArsR-arsenate); skin element
Factor type: ArsR family
Consensus sequence: AAATAAATTGATTTATTT (plausible)
Positions: relative to the transcription start

Repressed targets (1):
Operon arsR-yqcK-arsBC
  - arsR, transcriptional regulator (ArsR-arsenate); skin element: SigA promoter, site AAATAAATTGATTTATTT at -56:-39, Sato T & Kobayashi Y (1998): DB
